HBV genome structure and life cycle
Targeting Hepatitis B Virus Covalently Closed Circular DNA and Hepatitis B Virus X Protein: Recent Advances and New Approaches. Nicholas A. Prescott, et al. ACS Infect Dis. ;5(10):1657-1667. PMC6788946, F1

(a) HBV has a partially double-stranded DNA genome which encodes four overlapping open reading frames, termed C, P, S, and X. (b) The virion enters hepatocytes via the the sodium taurocholate cotransporting polypeptide (NTCP) (1). The relaxed circular DNA (rcDNA) viral genome is released from the capsid upon nuclear translocation (2) and undergoes DNA repair to establish cccDNA (3). HBx mediates cccDNA maintenance and transcription (4). The pregenomic RNA (pgRNA) is encapsidated together with the viral polymerase (Pol) (5), and reverse transcribed within the nucleocapsid (6). Finally, the nucleocapsid is enveloped at late-endosomal multivesicular bodies (7), and secreted via the endosomal sorting complex required for transport (ESCRT) pathway pathway (8).
